Caption: The metabolic pathway of flavonoids. Note: The color from purple to red means that gene expression increase successively. PAL: Phenylalanine ammonia-lyase; C4H: Cinnamate 4-hydroxylase; 4CL: 4-coumarate coenzyme A ligase; CHS: Chalone synthase; CHI: Chalcone isomerase; F3H: Flavanone 3-hydroxylase; DFR: Dihydroflavonol reductase; ANS: Anthocyanidin synthase; LAR: Leucoanthocyanidin reductase; ANR: Anthocyanidin reductase; UFGT: UGP glucose-flavonoid3-o- glucosyl; LAC: P-diphenol dioxygen oxidoreductase
Paper: Metabolomic insights into the browning of the peel of bagging ‘Rui Xue’ apple fruit. Hui Wang, et al. BMC Plant Biol. 2021;21:209. PMC8106160, F13
Pathway figure: Metabolic pathway of flavonoids
